Reaction: (9Z)-octadecenoyl-CoA + dihydroxyacetone phosphate = 1-(9Z)-octadecenoylglycerone 3-phosphate + CoA
Mass and charge balanced.
Compounds:
- (9Z)-octadecenoyl-CoA (MNXM1364155; chebi:57387), C39H64N7O17P3S, charge -4, SMILES CCCCCCCC/C=C\CCCCCCCC(=O)SCCNC(=O)CCNC(=O)[C@H](O)C(C)(C)COP(=O)([O-])OP(=O)([O-])OC[C@H]1O[C@@H](N2C=NC3=C2N=CN=C3N)[C@H](O)[C@@H]1OP(=O)([O-])[O-]
- dihydroxyacetone phosphate (MNXM77; chebi:57642), C3H5O6P, charge -2, SMILES O=C(CO)COP(=O)([O-])[O-]
- 1-(9Z)-octadecenoylglycerone 3-phosphate (MNXM32961; chebi:77492), C21H37O7P, charge -2, SMILES CCCCCCCC/C=C\CCCCCCCC(=O)OCC(=O)COP(=O)([O-])[O-]
- CoA (MNXM727276; chebi:57287), C21H32N7O16P3S, charge -4, SMILES CC(C)(COP(=O)([O-])OP(=O)([O-])OC[C@H]1O[C@@H](N2C=NC3=C2N=CN=C3N)[C@H](O)[C@@H]1OP(=O)([O-])[O-])[C@@H](O)C(=O)NCCC(=O)NCCS

The same reaction in each source database:
- MetaCyc: glycerone phosphate + oleoyl-CoA => 1-oleoyl-2-lyso-glycerone phosphate + coenzyme A
- ModelSEED: Glycerone-phosphate + cis-octadec-9-enoyl-coa = CoA + Oleoylglycerone phosphate

Names: glycerone-phosphate O-acyltransferase
EC numbers: 2.3.1.42 (glycerone-phosphate O-acyltransferase)
Source identifiers: MetaCyc RXN-15044, ModelSEED rxn42021
MetaNetX MNXR119102
